Hjv
Organism: Mus musculus
Protein name: Hemojuvelin

Receptors in cell-cell communication lists:
1. Hfe (Hereditary hemochromatosis protein homolog): listed by ConnectomeDB2025; inferred from the human pair; PMID 22728873